Organism: Homo sapiens
Source: OmniPath curated lncRNA targets

Targets, direction not stated (4):
- RNF2 (ring finger protein 2): lncrnadb; PMID 21874018
- CBX3 (chromobox 3): lncrnadb; PMID 21874018
- KDM5B (lysine demethylase 5B): lncrnadb; PMID 21874018
- KDM5C (lysine demethylase 5C): lncrnadb; PMID 21874018

lncRNA: Rian (maternally expressed 8, small nucleolar RNA host gene)
